Automatic matches of the figure's words to Homo sapiens gene names (unchecked): SHE, TF, BCL2, KRT19

Caption: Estrogen signaling pathway. The red rectangle represents the targets related to the PPI network.
Paper: An Integrated Analysis of Network Pharmacology, Molecular Docking, and Experiment Validation to Explore the New Candidate Active Component and Mechanism of Cuscutae Semen-Mori Fructus Coupled-Herbs in Treating Oligoasthenozoospermia. Xue Bai, et al. Drug Des Devel Ther. 2021;15:2059-2089. PMC8139735, F11
Pathway figure: An Integrated Analysis of Network Pharmacology, Molecular Docking, and Experiment Validation to Explore the New Candidate Active Component and Mechanism of Cuscutae Semen-Mori Fructus Coupled-Herbs in Treating Oligoasthenozoospermia
